PDE6H (Homo sapiens): relations recorded in Comparative Toxicogenomics Database

PDE6H is affected by Resveratrol [PMID 23557933]; aflatoxin B1 [PMID 27153756]; benzo[a]pyrene [PMID 22316170, 26001963, 27901495].